Automatic matches of the figure's words to Homo sapiens gene names (unchecked): HLA-DRB1, MTRR, CBS, MTHFR

Caption: Overview of the folate-methionine metabolic pathway investigated in this study. THF, tetrahydrofolate; DHF, dihydrofolate; 5, 10-CH2 THF, 5,10-methylenetetrahydrofolate; 5-Methyl THF, 5-methyl tetrahydrofolate; dUMP deoxyuridine monophoshate; dTMP, deoxythymidine monophoshate; SAM, S-adenosylmethionine; SAH, S-adenosylhomocysteine; SHMT, serine hydroxymethyhransferase; MS, methionine synthase; MTRR, methionine synthase reductase; CBS, cystathionine beta synthase; B6, vitamin B6; Ser, serine and Gly, glycine.
Paper: Plasma homocysteine levels and genetic polymorphisms in folate metablism are associated with breast cancer risk in chinese women. Xiayu Wu, et al. Hered Cancer Clin Pract. 2014;12(1):2-2. PMC3936891, F1
Pathway figure: Overview of the folate-methionine metabolic pathway investigated in this study
